Diagram of novel molecular mechanisms underlying the anti-senescent effect of epigallocatechin-3-gallate (EGCG) in H2O2-exposed human mesenchymal stem cells (hMSCs)
Epigallocatechin-3-gallate prevents oxidative stress-induced cellular senescence in human mesenchymal stem cells via Nrf2. Joo-Hyun Shin, et al. Int J Mol Med. 2016 Oct;38(4):1075-1082. PMC5029951, F5

Diagram of novel molecular mechanisms underlying the anti-senescent effect of epigallocatechin-3-gallate (EGCG) in H2O2-exposed human mesenchymal stem cells (hMSCs). EGCG prevents H2O2-induced oxidative stress by upregulating nuclear factor-erythroid 2-related factor 2 (Nrf2) and downregulating the p53/p21 signaling pathway. Nrf2 activation by EGCG pre-treatment suppresses H2O2-induced cellular senescence and the expression of acetyl-p53 and p21 in hMSCs, which suggests a potential role for Nrf2 in p53/p21 regulation to thereby prevent oxidative stress-induced cellular senescence in hMSCs.

Automatic matches of the figure's words to Homo sapiens gene names (unchecked): GABPA, NFE2L2, TP53, TP63, TP73, CDKN1A, TCEAL1, NSG1, H3P16
